Type: protein
Organism: Homo sapiens

Targets:
- [this protein] up-regulates the activity of PBX1 by binding. PMID 11571641
- [this protein] up-regulates the activity of PBX3 by binding. PMID 11571641
- [this protein] represses the expression of ACTA2 by transcriptional regulation. PMID 15886193
- [this protein] represses the expression of MYLK by transcriptional regulation. PMID 15886193
- [this protein] represses the expression of TAGLN by transcriptional regulation. PMID 15886193

Regulator: HOXB8
Identifier: P17481
Protein name: Homeobox protein Hox-B8